One subsystem of OptFlux repository model iCAC490, a genome-scale metabolic model of Clostridium acetobutylicum ATCC 824: 5 reactions and 1 gene.

1. Formate:NAD+ oxidoreductase, EC 1.2.1.2
   NAD+ + Formate -> NADH + CO2  (cytoplasm)
   Genes: Unassigned

2. Ferredoxin:NADP+ oxidoreductase, EC 1.18.1.2
   NADP+ + H+ + Reduced ferredoxin -> NADPH + Oxidized ferredoxin  (cytoplasm)
   Genes: Unassigned

3. pyruvate:ferredoxin 2-oxidoreductase (CoA-acetylating), EC 1.2.7.1
   CoA + Pyruvate + Oxidized ferredoxin -> CO2 + Acetyl-CoA + H+ + Reduced ferredoxin  (cytoplasm)
   Genes: Unassigned

4. Ferredoxin:NAD oxidoreductase, EC 1.18.1.3
   NAD+ + H+ + Reduced ferredoxin -> NADH + Oxidized ferredoxin  (cytoplasm)
   Genes: Unassigned

5. (S)-N-acetylphenylethylamine:H2O hydrolase
   2 H+ + Reduced ferredoxin <-> Oxidized ferredoxin + Hydrogen  (cytoplasm)
   Genes: Unassigned

Subsystem: H2 synthesis